Organism: Rhizobium rhizogenes (strain K84 / ATCC BAA-868) (Agrobacterium radiobacter)

Sub-pathway: glycine from L-threonine
Step 1 of 2: L-threonine 3-dehydrogenase, gene tdh (Arad_3118), UniProt B9J738, EC 1.1.1.103
  L-threonine + NAD(+) = (2S)-2-amino-3-oxobutanoate + NADH + H(+) [RHEA:13161]
  Cofactors: Zn(2+)
  Location: Cytoplasm
  Function: Catalyzes the NAD(+)-dependent oxidation of L-threonine to 2-amino-3-ketobutyrate.
  Evidence for the pathway: by sequence model

Pathway: L-threonine degradation via oxydo-reductase pathway (amino-acid degradation) in Rhizobium rhizogenes (strain K84 / ATCC BAA-868) (Agrobacterium radiobacter).
